trehalose 6-phosphate phosphorylase
KEGG ortholog K03731
EC: 2.4.1.216

## Functional classification
  KEGG Orthology (KO) > Not Included in Pathway or Brite > Unclassified: metabolism > Enzymes with EC numbers
  Enzymes > 2. Transferases > 2.4  Glycosyltransferases > 2.4.1  Hexosyltransferases > 2.4.1.216  trehalose 6-phosphate phosphorylase

## Cross-references
  COG: COG1554
  GO: 0050503

## References
  Andersson U et al. Trehalose-6-phosphate phosphorylase is part of a novel metabolic pathway for trehalose utilization in Lactococcus lactis. J Biol Chem 276:42707-13 (2001) doi:10.1074/jbc.M108279200
